Dimethylallyl diphosphate biosynthesis in Shigella flexneri

Class: Isoprenoid biosynthesis

Sub-pathway: dimethylallyl diphosphate from (2E)-4-hydroxy-3-methylbutenyl diphosphate
Step 1 of 1: 4-hydroxy-3-methylbut-2-enyl diphosphate reductase, gene ispH (SF0026), UniProt Q7UDT8, EC 1.17.7.4
  isopentenyl diphosphate + 2 oxidized [2Fe-2S]-[ferredoxin] + H2O = (2E)-4-hydroxy-3-methylbut-2-enyl diphosphate + 2 reduced [2Fe-2S]-[ferredoxin] + 2 H(+) [RHEA:24488]
  dimethylallyl diphosphate + 2 oxidized [2Fe-2S]-[ferredoxin] + H2O = (2E)-4-hydroxy-3-methylbut-2-enyl diphosphate + 2 reduced [2Fe-2S]-[ferredoxin] + 2 H(+) [RHEA:24825]
  Cofactors: [4Fe-4S] cluster
  Function: Catalyzes the conversion of 1-hydroxy-2-methyl-2-(E)-butenyl 4-diphosphate (HMBPP) into a mixture of isopentenyl diphosphate (IPP) and dimethylallyl diphosphate (DMAPP). Acts in the terminal step of the DOXP/MEP pathway for isoprenoid precursor biosynthesis.
  Evidence for the pathway: by sequence model

Sub-pathway: dimethylallyl diphosphate from isopentenyl diphosphate
Step 1 of 1: Isopentenyl-diphosphate Delta-isomerase, gene idi (SF2875), UniProt Q83MJ9, EC 5.3.3.2
  isopentenyl diphosphate = dimethylallyl diphosphate [RHEA:23284]
  Cofactors: Mg(2+), Mn(2+)
  Location: Cytoplasm
  Function: Catalyzes the 1,3-allylic rearrangement of the homoallylic substrate isopentenyl (IPP) to its highly electrophilic allylic isomer, dimethylallyl diphosphate (DMAPP).
  Evidence for the pathway: by sequence model
